A drug group

Class
- Cardiovascular agent
- DG01703  Cardiotonic
- DG01699  Catecholamine cardiotonic
- DG01456  Adrenergic receptor agonist
- DG01455  beta-Adrenergic receptor agonist
- DG01951  Catecholamine adrenergic receptor agonist
- Metabolizing enzyme substrate
- DG01592  COMT substrate

Name of this drug group: Isoprenaline
KEGG drug group DG00211

Members
- D08090  Isoprenaline (INN)
- D01390  Isoproterenol hydrochloride (USP); dl-Isoprenaline hydrochloride (JAN)  <JP/US>
- D02066  Isoproterenol sulfate (USP); Isoprenaline sulfate (JAN)
- D02150  l-Isoprenaline hydrochloride (JP19)  <JP>

Comment
- ATC code: C01CA02 R03AB02 R03CB01
